# Fbxo6 (F-box protein 6)

Organism: Mus musculus
Source: UbiBrowser, known E3 ligase substrates

E3 family: F-box

Substrates (1):
- Chek1 (checkpoint kinase 1): PMID 22199232
